MNXR154169: Acyl-ACP: diacylglycerol acyltransferase (18:1(9Z)/16:1(9Z)/18:1(9Z))

Reaction: Triacylglycerol (18:1(9Z)/16:1(9Z)/18:1(9Z)) (MNXM1094217) + acyl carrier protein = 1,2-Diacyl-sn-glycerol (1-(9Z)-octadecenoyl,2-(9Z)-hexadecenoyl, 18:1(9Z)/16:1(9Z)) (MNXM147343) + Cis-octadec-11-enoyl-[acyl-carrier protein] (n-C18:1) (MNXM89950)
Not balanced or not checked.
Compounds:
- Triacylglycerol (18:1(9Z)/16:1(9Z)/18:1(9Z)) (MNXM1094217; biggM:tag1819Z1619Z1819Z)
- acyl carrier protein (named as in the source reaction)
- 1,2-Diacyl-sn-glycerol (1-(9Z)-octadecenoyl,2-(9Z)-hexadecenoyl, 18:1(9Z)/16:1(9Z)) (MNXM147343; biggM:12dgr1819Z1619Z)
- Cis-octadec-11-enoyl-[acyl-carrier protein] (n-C18:1) (MNXM89950; biggM:octeACP), C29H53N2O8PS*, charge -1, SMILES [*]OP(=O)([O-])OCC(C)(C)C(O)C(=O)NCCC(=O)NCCSC(=O)CCCCCCCCCCCCCCCC=C

The same reaction in each source database:
- BiGG AACPDAGAT_OLE_HDE_OLE_h (Acyl-ACP: diacylglycerol acyltransferase (18:1(9Z)/16:1(9Z)/18:1(9Z))): Acyl carrier protein + Triacylglycerol (18:1(9Z)/16:1(9Z)/18:1(9Z)) = 1,2-Diacyl-sn-glycerol (1-(9Z)-octadecenoyl,2-(9Z)-hexadecenoyl, 18:1(9Z)/16:1(9Z)) + Cis-octadec-11-enoyl-[acyl-carrier protein] (n-C18:1)
